Left side:
- 1,2-dihexadecanoyl-sn-glycerol [1,2-dipalmitoyl-sn-glycerol]: CHEBI:82929; formula C35H68O5, charge 0; SMILES CCCCCCCCCCCCCCCC(=O)OC[C@H](CO)OC(=O)CCCCCCCCCCCCCCC
- (9Z)-hexadecenoyl-CoA [palmitoleoyl-CoA(4−)]: CHEBI:61540; formula C37H60N7O17P3S, charge -4; SMILES CCCCCC/C=C\CCCCCCCC(=O)SCCNC(=O)CCNC(=O)[C@H](O)C(C)(C)COP(=O)([O-])OP(=O)([O-])OC[C@H]1O[C@@H](n2cnc3c(N)ncnc32)[C@H](O)[C@@H]1OP(=O)([O-])[O-]
Right side:
- 1,2-dihexadecanoyl-3-(9Z-hexadecenoyl)-sn-glycerol [1,2-dipalmitoyl-3-palmitoleoyl-sn-glycerol]: CHEBI:85427; formula C51H96O6, charge 0; SMILES CCCCCC/C=C\CCCCCCCC(=O)OC[C@@H](COC(=O)CCCCCCCCCCCCCCC)OC(=O)CCCCCCCCCCCCCCC
- CoA [coenzyme A(4−)]: CHEBI:57287; formula C21H32N7O16P3S, charge -4; SMILES CC(C)(COP(=O)([O-])OP(=O)([O-])OC[C@H]1O[C@@H](n2cnc3c(N)ncnc32)[C@H](O)[C@@H]1OP(=O)([O-])[O-])[C@@H](O)C(=O)NCCC(=O)NCCS
Reaction SMILES (left to right): CCCCCCCCCCCCCCCC(=O)OC[C@H](CO)OC(=O)CCCCCCCCCCCCCCC.CCCCCC/C=C\CCCCCCCC(=O)SCCNC(=O)CCNC(=O)[C@H](O)C(C)(C)COP(=O)([O-])OP(=O)([O-])OC[C@H]1O[C@@H](N2C=NC3=C2N=CN=C3N)[C@H](O)[C@@H]1OP(=O)([O-])[O-]>>CCCCCC/C=C\CCCCCCCC(=O)OC[C@@H](COC(=O)CCCCCCCCCCCCCCC)OC(=O)CCCCCCCCCCCCCCC.CC(C)(COP(=O)([O-])OP(=O)([O-])OC[C@H]1O[C@@H](N2C=NC3=C2N=CN=C3N)[C@H](O)[C@@H]1OP(=O)([O-])[O-])[C@@H](O)C(=O)NCCC(=O)NCCS
Status: approved, chemically balanced.

Literature: PMID:21819455

These participants make up RHEA:45788: 1,2-dihexadecanoyl-sn-glycerol + (9Z)-hexadecenoyl-CoA = 1,2-dihexadecanoyl-3-(9Z-hexadecenoyl)-sn-glycerol + CoA
